Choline (part 2 of 2)
Rattus norvegicus, Comparative Toxicogenomics Database, MeSH D002794

- [Choline deficiency co-treated with Methionine deficiency] results in decreased expression of RXRA mRNA (PMID 38663832)
- [Folic Acid deficiency co-treated with Methionine deficiency co-treated with Choline deficiency] results in increased expression of S100A8 protein (PMID 19566968)
- [Choline deficiency co-treated with Methionine deficiency] results in decreased expression of SLC10A1 mRNA (PMID 38663832)
- [Choline deficiency co-treated with Methionine deficiency] results in decreased expression of SLC22A7 mRNA (PMID 38663832)
- [Choline deficiency co-treated with Methionine deficiency] results in decreased expression of SLC51A mRNA (PMID 38663832)
- [Choline deficiency co-treated with Methionine deficiency] results in decreased expression of SLCO1A1 mRNA (PMID 38663832)
- [Methionine deficiency co-treated with Choline deficiency] results in decreased expression of SLCO1A1 mRNA (PMID 24403518)
- [Methionine deficiency co-treated with Choline deficiency] results in decreased expression of SLCO1A1 protein (PMID 24403518)
- [Choline deficiency co-treated with Methionine deficiency] results in decreased expression of SLCO1A4 mRNA (PMID 38663832)
- [Choline deficiency co-treated with Methionine deficiency] results in decreased expression of SLCO1B2 mRNA (PMID 38663832)
- [Methionine deficiency co-treated with Choline deficiency] results in decreased expression of SLCO1B2 mRNA (PMID 24384915, 24403518)
- [Methionine deficiency co-treated with Choline deficiency] results in decreased expression of SLCO1B2 protein (PMID 24403518)
- [Choline deficiency co-treated with Methionine deficiency] results in decreased expression of SLCO2A1 mRNA (PMID 38663832)
- [Choline deficiency co-treated with Methionine deficiency] results in decreased expression of SLCO2B1 mRNA (PMID 38663832)
- geraniol promotes the reaction [[Methionine deficiency co-treated with Choline deficiency] results in decreased expression of SREBF1 mRNA] (PMID 26695085)
- [Methionine deficiency co-treated with Choline deficiency] results in decreased expression of SREBF1 mRNA (PMID 26695085)
- [Methionine deficiency co-treated with Choline deficiency] inhibits the reaction [Folic Acid deficiency results in increased expression of ST13 protein] (PMID 19566968)
- [Methionine co-treated with Betaine co-treated with Choline co-treated with Folic Acid] inhibits the reaction [Carbon Tetrachloride results in increased expression of TAB1 mRNA] (PMID 39736447)
- [Methionine co-treated with Betaine co-treated with Choline co-treated with Folic Acid] inhibits the reaction [Carbon Tetrachloride results in increased expression of TIMP1 mRNA] (PMID 39736447)
- [Methionine co-treated with Betaine co-treated with Choline co-treated with Folic Acid] inhibits the reaction [Carbon Tetrachloride results in increased expression of TLR4 mRNA] (PMID 39736447)
- Ezetimibe inhibits the reaction [[Methionine deficiency co-treated with Choline deficiency] results in increased expression of TNF protein] (PMID 16865780)
- geraniol inhibits the reaction [[Methionine deficiency co-treated with Choline deficiency] results in increased expression of TNF protein] (PMID 26695085)
- [Metformin co-treated with Rosiglitazone co-treated with Valsartan co-treated with Ezetimibe] inhibits the reaction [[Methionine deficiency co-treated with Choline deficiency] results in increased expression of TNF protein] (PMID 16865780)
- [Metformin co-treated with Rosiglitazone co-treated with Valsartan] inhibits the reaction [[Methionine deficiency co-treated with Choline deficiency] results in increased expression of TNF protein] (PMID 16865780)
- [Metformin co-treated with Rosiglitazone] promotes the reaction [[Methionine deficiency co-treated with Choline deficiency] results in increased expression of TNF protein] (PMID 16865780)
- Metformin inhibits the reaction [[Methionine deficiency co-treated with Choline deficiency] results in increased expression of TNF protein] (PMID 16865780)
- [Methionine co-treated with Betaine co-treated with Choline co-treated with Folic Acid] inhibits the reaction [Carbon Tetrachloride results in increased expression of TNF mRNA] (PMID 39736447)
- [Methionine deficiency co-treated with Choline deficiency] results in increased expression of TNF protein (PMID 16865780, 26695085)
- Valsartan inhibits the reaction [[Methionine deficiency co-treated with Choline deficiency] results in increased expression of TNF protein] (PMID 16865780)
- [Methionine deficiency co-treated with Choline deficiency] inhibits the reaction [Folic Acid deficiency results in increased expression of TUBB5 protein] (PMID 19566968)
- [Folic Acid deficiency co-treated with Methionine deficiency co-treated with Choline deficiency] results in increased expression of UBE2N protein (PMID 19566968)
- [Folic Acid deficiency co-treated with Methionine deficiency co-treated with Choline deficiency] results in increased expression of UBXN1 protein (PMID 19566968)
- geraniol inhibits the reaction [[Methionine deficiency co-treated with Choline deficiency] results in increased expression of UCP2 protein] (PMID 26695085)
- [Methionine deficiency co-treated with Choline deficiency] results in increased expression of UCP2 protein (PMID 26695085)
- [Choline deficiency co-treated with Methionine deficiency] results in decreased activity of UGT1A1 protein (PMID 38663832)
- [Choline deficiency co-treated with Methionine deficiency] results in decreased activity of UGT1A3 protein (PMID 38663832)
- [Choline deficiency co-treated with Methionine deficiency] results in decreased activity of UGT1A6 protein (PMID 38663832)
- [Choline deficiency co-treated with Methionine deficiency] results in decreased activity of UGT1A9 protein (PMID 38663832)
- [Folic Acid deficiency co-treated with Methionine deficiency co-treated with Choline deficiency] results in increased expression of UROC1 protein (PMID 19566968)

Effects on cell and tissue processes:
- [Carticaine affects amine metabolic process] which results in increased abundance of Choline, in Schwann Cells, Cell Line, Transformed (PMID 39580065)
- geraniol inhibits the reaction [[Methionine deficiency co-treated with Choline deficiency] results in decreased carnitine metabolic process], in Mitochondria, Liver (PMID 26695085)
- [Methionine deficiency co-treated with Choline deficiency] results in decreased carnitine metabolic process, in Mitochondria, Liver (PMID 26695085)
- [Methionine co-treated with Betaine co-treated with Choline co-treated with Folic Acid] inhibits the reaction [[[Carbon Tetrachloride results in increased detection of oxidative stress] which results in decreased catalase activity] which results in decreased activity of CAT protein], in Liver (PMID 39736447)
- geraniol inhibits the reaction [[Methionine deficiency co-treated with Choline deficiency] results in decreased cholesterol homeostasis], in Liver (PMID 26695085)
- geraniol inhibits the reaction [[[Methionine deficiency co-treated with Choline deficiency] results in decreased cholesterol homeostasis] which results in increased abundance of Cholesterol], in Liver (PMID 26695085)
- [Methionine deficiency co-treated with Choline deficiency] results in decreased cholesterol homeostasis, in Liver (PMID 26695085)
- [Methionine deficiency co-treated with Choline deficiency] results in decreased cholesterol homeostasis, in Serum (PMID 26695085)
- [[Methionine deficiency co-treated with Choline deficiency] results in decreased cholesterol homeostasis] which results in decreased abundance of Cholesterol, in Serum (PMID 26695085)
- [[Methionine deficiency co-treated with Choline deficiency] results in decreased cholesterol homeostasis] which results in increased abundance of Cholesterol, in Liver (PMID 26695085)
- [5-hydroxypyrazinoic acid affects choline metabolic process] which affects the abundance of Choline, in Serum (PMID 28425350)
- [Indomethacin affects choline metabolic process] which results in decreased abundance of Choline, in Kidney (PMID 36868495)
- [Indomethacin affects choline metabolic process] which results in decreased abundance of Choline, in Liver (PMID 36868495)
- [Pyrazinamide affects choline metabolic process] which affects the abundance of Choline, in Serum (PMID 28425350)
- [pyrazinoic acid affects choline metabolic process] which affects the abundance of Choline, in Serum (PMID 28425350)
- [1-Methyl-4-phenyl-1,2,3,6-tetrahydropyridine results in decreased choline transport] which results in decreased uptake of Choline, in Brain, Microvessels, Endothelial Cells, Cell Line (PMID 11406107)
- [1-Methyl-4-phenylpyridinium results in decreased choline transport] which results in decreased uptake of Choline, in Brain, Microvessels, Endothelial Cells, Cell Line (PMID 11406107)
- [Clonidine results in decreased choline transport] which results in decreased uptake of Choline, in Brain, Microvessels, Endothelial Cells, Cell Line (PMID 11406107)
- [Hemicholinium 3 results in decreased choline transport] which results in decreased uptake of Choline, in Brain, Microvessels, Endothelial Cells, Cell Line (PMID 11406107)
- [Procainamide results in decreased choline transport] which results in decreased uptake of Choline, in Brain, Microvessels, Endothelial Cells, Cell Line (PMID 11406107)
- [tetramethylammonium results in decreased choline transport] which results in decreased uptake of Choline, in Brain, Microvessels, Endothelial Cells, Cell Line (PMID 11406107)
- [Methionine co-treated with Betaine co-treated with Choline co-treated with Folic Acid] inhibits the reaction [Carbon Tetrachloride results in increased collagen fibril organization], in Liver (PMID 39736447)
- [Methionine co-treated with Betaine co-treated with Choline co-treated with Folic Acid] inhibits the reaction [[Carbon Tetrachloride results in increased detection of oxidative stress] which results in decreased abundance of Glutathione], in Liver (PMID 39736447)
- [Methionine co-treated with Betaine co-treated with Choline co-treated with Folic Acid] inhibits the reaction [[Carbon Tetrachloride results in increased detection of oxidative stress] which results in decreased superoxide dismutase activity], in Liver (PMID 39736447)
- [Methionine co-treated with Betaine co-treated with Choline co-treated with Folic Acid] inhibits the reaction [[Carbon Tetrachloride results in increased detection of oxidative stress] which results in increased abundance of Malondialdehyde], in Liver (PMID 39736447)
- [Methionine co-treated with Betaine co-treated with Choline co-treated with Folic Acid] inhibits the reaction [[Carbon Tetrachloride results in increased detection of oxidative stress] which results in increased abundance of Nitrites], in Liver (PMID 39736447)
- [Methionine deficiency co-treated with Choline deficiency] results in decreased eating behavior (PMID 26695085)
- [Clay affects ethanolamine metabolic process] which results in increased abundance of Choline, in Liver (PMID 34517062)
- [ershiwuwei shanhu affects ethanolamine metabolic process] which results in decreased abundance of Choline, in Liver (PMID 34517062)
- [Methionine deficiency co-treated with Choline deficiency] results in decreased glucose homeostasis, in Serum (PMID 26695085)
- [[Methionine deficiency co-treated with Choline deficiency] results in decreased glucose homeostasis] which results in decreased abundance of Blood Glucose, in Serum (PMID 26695085)
- geraniol inhibits the reaction [[Methionine deficiency co-treated with Choline deficiency] results in decreased glutathione derivative biosynthetic process], in Liver (PMID 26695085)
- [Methionine deficiency co-treated with Choline deficiency] results in decreased glutathione derivative biosynthetic process, in Liver (PMID 26695085)
- geraniol inhibits the reaction [[Methionine deficiency co-treated with Choline deficiency] results in increased glutathione metabolic process], in Liver (PMID 26695085)
- geraniol inhibits the reaction [[[Methionine deficiency co-treated with Choline deficiency] results in increased glutathione metabolic process] which results in decreased abundance of Glutathione], in Liver (PMID 26695085)
- [Methionine deficiency co-treated with Choline deficiency] results in increased glutathione metabolic process, in Liver (PMID 26695085)
- [[Methionine deficiency co-treated with Choline deficiency] results in increased glutathione metabolic process] which results in decreased abundance of Glutathione, in Liver (PMID 26695085)
- [Methionine deficiency co-treated with Choline deficiency] affects inflammatory response, in Liver (PMID 22363424)
- [Methionine co-treated with Betaine co-treated with Choline co-treated with Folic Acid] inhibits the reaction [Carbon Tetrachloride results in increased leukocyte migration involved in inflammatory response], in Liver (PMID 39736447)
- [Methionine co-treated with Betaine co-treated with Choline co-treated with Folic Acid] inhibits the reaction [Carbon Tetrachloride results in increased lipid droplet formation], in Liver (PMID 39736447)
- [Acetaminophen affects lipid metabolic process] which results in increased abundance of Choline, in Plasma (PMID 32479839)
- [bromobenzene affects lipid metabolic process] which results in increased abundance of Choline, in Plasma (PMID 32479839)
- geraniol inhibits the reaction [[Methionine deficiency co-treated with Choline deficiency] results in increased lipid oxidation], in Liver (PMID 26695085)
- geraniol inhibits the reaction [[[Methionine deficiency co-treated with Choline deficiency] results in increased lipid oxidation] which results in increased abundance of Malondialdehyde], in Liver (PMID 26695085)
- [Methionine deficiency co-treated with Choline deficiency] results in increased lipid oxidation, in Liver (PMID 26695085)
- [[Methionine deficiency co-treated with Choline deficiency] results in increased lipid oxidation] which results in increased abundance of Malondialdehyde, in Liver (PMID 26695085)
- [furan affects membrane organization] which results in increased abundance of Choline, in Liver (PMID 27402187)
- geraniol inhibits the reaction [[Methionine deficiency co-treated with Choline deficiency] results in decreased mitochondrial electron transport, cytochrome c to oxygen], in Mitochondria, Liver (PMID 26695085)
- [Methionine deficiency co-treated with Choline deficiency] results in decreased mitochondrial electron transport, cytochrome c to oxygen, in Mitochondria, Liver (PMID 26695085)
- geraniol inhibits the reaction [[Methionine deficiency co-treated with Choline deficiency] results in decreased mitochondrial genome maintenance], in Liver (PMID 26695085)
- [Methionine deficiency co-treated with Choline deficiency] results in decreased mitochondrial genome maintenance, in Mitochondria, Liver (PMID 26695085)
- [Methionine co-treated with Betaine co-treated with Choline co-treated with Folic Acid] inhibits the reaction [Carbon Tetrachloride results in increased necrotic cell death], in Liver (PMID 39736447)
- geraniol inhibits the reaction [[Methionine deficiency co-treated with Choline deficiency] results in increased negative regulation of ATP biosynthetic process], in Mitochondria, Liver (PMID 26695085)
- [Methionine deficiency co-treated with Choline deficiency] results in increased negative regulation of ATP biosynthetic process, in Mitochondria, Liver (PMID 26695085)
- [Choline deficiency co-treated with Methionine deficiency] results in increased negative regulation of cholesterol biosynthetic process, in Blood, Serum (PMID 38663832)
- geraniol inhibits the reaction [[Methionine deficiency co-treated with Choline deficiency] results in increased negative regulation of mitochondrial electron transport, NADH to ubiquinone], in Mitochondria, Liver (PMID 26695085)
- [Methionine deficiency co-treated with Choline deficiency] results in increased negative regulation of mitochondrial electron transport, NADH to ubiquinone, in Mitochondria, Liver (PMID 26695085)
- [Methionine deficiency co-treated with Choline deficiency] results in increased negative regulation of multicellular organism growth, in Body Regions (PMID 26695085)
- [Choline deficiency co-treated with Methionine deficiency] results in increased negative regulation of triglyceride biosynthetic process, in Blood, Serum (PMID 38663832)
- geraniol inhibits the reaction [[[Methionine deficiency co-treated with Choline deficiency] results in increased protein oxidation] which results in increased peptidyl-tyrosine modification], in Liver (PMID 26695085)
- [[Methionine deficiency co-treated with Choline deficiency] results in increased protein oxidation] which results in increased peptidyl-tyrosine modification, in Liver (PMID 26695085)
- geraniol inhibits the reaction [[Methionine deficiency co-treated with Choline deficiency] results in increased positive regulation of apoptotic DNA fragmentation], in Liver (PMID 26695085)
- [Methionine deficiency co-treated with Choline deficiency] results in increased positive regulation of apoptotic DNA fragmentation, in Liver (PMID 26695085)
- [Choline deficiency co-treated with Methionine deficiency] results in increased positive regulation of low-density lipoprotein particle clearance, in Blood, Serum (PMID 38663832)
- Bungarotoxins inhibits the reaction [Choline results in increased positive regulation of monoatomic ion transmembrane transport], in Ganglia, Spinal, Neurons, Cells, Cultured (PMID 11600638)
- [Bungarotoxins results in decreased activity of CHRNA7 protein] inhibits the reaction [Choline results in increased positive regulation of monoatomic ion transmembrane transport], in Ganglia, Spinal, Neurons, Cells, Cultured (PMID 11600638)
- [Choline results in increased activity of CHRNA7 protein] which results in increased positive regulation of monoatomic ion transmembrane transport, in Ganglia, Spinal, Neurons, Cells, Cultured (PMID 11600638)
- Choline results in increased positive regulation of monoatomic ion transmembrane transport, in Ganglia, Spinal, Neurons, Cells, Cultured (PMID 11600638)
- methyllycaconitine inhibits the reaction [Choline results in increased positive regulation of monoatomic ion transmembrane transport], in Ganglia, Spinal, Neurons, Cells, Cultured (PMID 11600638)
- [methyllycaconitine results in decreased activity of CHRNA7 protein] inhibits the reaction [Choline results in increased positive regulation of monoatomic ion transmembrane transport], in Ganglia, Spinal, Neurons, Cells, Cultured (PMID 11600638)
- [Methionine deficiency co-treated with Choline deficiency] affects positive regulation of necrotic cell death, in Liver (PMID 22363424)
- geraniol inhibits the reaction [[Methionine deficiency co-treated with Choline deficiency] results in increased positive regulation of neutrophil chemotaxis], in Liver (PMID 26695085)
- geraniol inhibits the reaction [[[Methionine deficiency co-treated with Choline deficiency] results in increased positive regulation of neutrophil chemotaxis] which results in increased activity of MPO protein], in Liver (PMID 26695085)
- [Methionine deficiency co-treated with Choline deficiency] results in increased positive regulation of neutrophil chemotaxis, in Liver (PMID 26695085)
- [[Methionine deficiency co-treated with Choline deficiency] results in increased positive regulation of neutrophil chemotaxis] which results in increased activity of MPO protein, in Liver (PMID 26695085)
- geraniol inhibits the reaction [[Methionine deficiency co-treated with Choline deficiency] results in increased positive regulation of reactive oxygen species biosynthetic process], in Mitochondria, Liver (PMID 26695085)
- [Methionine deficiency co-treated with Choline deficiency] results in increased positive regulation of reactive oxygen species biosynthetic process, in Mitochondria, Liver (PMID 26695085)
- geraniol inhibits the reaction [[Methionine deficiency co-treated with Choline deficiency] results in increased positive regulation of release of cytochrome c from mitochondria], in Mitochondria, Liver (PMID 26695085)
- [Methionine deficiency co-treated with Choline deficiency] results in increased positive regulation of release of cytochrome c from mitochondria, in Mitochondria, Liver (PMID 26695085)
- [Choline deficiency co-treated with Methionine deficiency] results in increased positive regulation of triglyceride biosynthetic process, in Liver (PMID 38663832)
- geraniol inhibits the reaction [[Methionine deficiency co-treated with Choline deficiency] results in increased protein oxidation], in Liver (PMID 26695085)
- [Methionine deficiency co-treated with Choline deficiency] results in increased protein oxidation, in Liver (PMID 26695085)
- Angiotensin-Converting Enzyme Inhibitors inhibits the reaction [Choline results in increased regulation of blood pressure], in Brain (PMID 11378673)
- Choline results in increased regulation of blood pressure, in Brain (PMID 11378673)
- [Cisplatin affects regulation of metabolic process] which results in decreased abundance of Choline, in Kidney (PMID 31926187)
- [Methionine co-treated with Betaine co-treated with Choline co-treated with Folic Acid] inhibits the reaction [Carbon Tetrachloride results in decreased superoxide dismutase activity], in Liver (PMID 39736447)
- [Choline co-treated with Betaine co-treated with Vitamin B 12 co-treated with Folic Acid] inhibits the reaction [[Dietary Fats co-treated with Dietary Sucrose] results in increased triglyceride biosynthetic process], in Liver (PMID 22648174)
- geraniol inhibits the reaction [[Methionine deficiency co-treated with Choline deficiency] results in decreased triglyceride homeostasis], in Liver (PMID 26695085)
- geraniol inhibits the reaction [[[Methionine deficiency co-treated with Choline deficiency] results in decreased triglyceride homeostasis] which results in increased abundance of Triglycerides], in Liver (PMID 26695085)
- [Methionine deficiency co-treated with Choline deficiency] results in decreased triglyceride homeostasis, in Liver (PMID 26695085)
- [Methionine deficiency co-treated with Choline deficiency] results in decreased triglyceride homeostasis, in Serum (PMID 26695085)
- [[Methionine deficiency co-treated with Choline deficiency] results in decreased triglyceride homeostasis] which results in decreased abundance of Triglycerides, in Serum (PMID 26695085)
- [[Methionine deficiency co-treated with Choline deficiency] results in decreased triglyceride homeostasis] which results in increased abundance of Triglycerides, in Liver (PMID 26695085)
